Ortholog: intraflagellar transport protein 52
KEGG ortholog K19681
Symbol: IFT52

Diseases:
Short-rib thoracic dysplasia (H02157)

Functional classification:
KEGG Orthology (KO) > Brite Hierarchies > Protein families: signaling and cellular processes > Cilium and associated proteins
Cilium and associated proteins > Primary cilia and associated proteins > Intraflagellar transport (IFT) complex B1

Genes in model organisms:
Homo sapiens (human): IFT52
Mus musculus (house mouse): Ift52
Drosophila melanogaster (fruit fly): IFT52
Caenorhabditis elegans (nematode): osm-6
Rattus norvegicus (rat): Ift52
Danio rerio (zebrafish): ift52

References:
Follit JA et al. Characterization of mouse IFT complex B. Cell Motil Cytoskeleton 66:457-68 (2009) doi:10.1002/cm.20346
